Nitrogen Dioxide
Bos taurus, Comparative Toxicogenomics Database, MeSH D009585

Interactions in context:
- [[Nitrites results in increased reduction of Heme] which results in increased chemical synthesis of Nitrogen Dioxide] which results in increased nitrosation of ALB protein (PMID 22056765)
- NOS3 protein results in increased abundance of Nitrogen Dioxide (PMID 17075048)

Effects on cell and tissue processes:
- CAT protein inhibits the reaction [Nitrogen Dioxide results in increased negative regulation of mitotic cell cycle], in Pulmonary Alveoli, Cell Line (PMID 12600834)
